Organism: Homo sapiens
Category: Metabolic

Description:
Metabolites of Rucaparib are predicted with biotransformer.

Proteins:
Cytochrome P450 3A4 (CYP3A4, P08684)

Compounds and other labels in the diagram:
Liver

References:
PMID 35536252

Pathway: Rucaparib Predicted Metabolism Pathway new (PW176133)